Left side:
- long chain 1,2-diacyl-3-O-[alpha-D-galactosyl-(1->6)-beta-D-galactosyl]-sn-glycerol [3-[α-D-galactosyl-(1→6)-β-D-galactosyl]-1,2-bis(long-chain acyl)-sn-glycerol]: CHEBI:90463; formula C17H26O15R2, charge 0; SMILES [1*]C(=O)OC[C@H](CO[C@@H]1O[C@H](CO[C@H]2O[C@H](CO)[C@H](O)[C@H](O)[C@H]2O)[C@H](O)[C@H](O)[C@H]1O)OC([2*])=O
- H2O [water]: CHEBI:15377; formula H2O, charge 0; SMILES O
Right side:
- long chain acyl-3-O-[alpha-D-galactosyl-(1->6)-beta-D-galactosyl]-sn-glycerol [3-[α-D-galactosyl-(1→6)-β-D-galactosyl]-mono(long-chain acyl)-sn-glycerol]: CHEBI:90774; formula C16H27O14R, charge 0; SMILES [1*]OC[C@H](CO[C@@H]1O[C@H](CO[C@H]2O[C@H](CO)[C@H](O)[C@H](O)[C@H]2O)[C@H](O)[C@H](O)[C@H]1O)O[2*]
- a fatty acid [fatty acid anion]: CHEBI:28868; formula CO2R, charge -1; SMILES *C(=O)[O-]
- H(+) [hydron]: CHEBI:15378; formula H, charge 1; SMILES [H+]
Reaction SMILES (left to right): [1*]C(=O)OC[C@H](CO[C@@H]1O[C@H](CO[C@H]2O[C@H](CO)[C@H](O)[C@H](O)[C@H]2O)[C@H](O)[C@H](O)[C@H]1O)OC([2*])=O.[H]O[H]>>[1*]OC[C@H](CO[C@@H]1O[C@H](CO[C@H]2O[C@H](CO)[C@H](O)[C@H](O)[C@H]2O)[C@H](O)[C@H](O)[C@H]1O)O[2*].*C(=O)[O-].[H+]
Status: approved, chemically balanced.

Enzymes curated in Swiss-Prot (7 proteins, 7 organisms):
- Cavia porcellus (Guinea pig): PNLIPRP2, Pancreatic lipase-related protein 2 (P81139; physiological direction left-to-right; experimental; PMID:20083229)
- Homo sapiens (Human): PNLIPRP2, Pancreatic lipase-related protein 2 (P54317; physiological direction left-to-right; experimental; PMID:20083229)
- Bos taurus (Bovine): PNLIPRP2, Pancreatic lipase-related protein 2 (A5PK46; physiological direction left-to-right; by similarity)
- Mus musculus (Mouse): Pnliprp2, Pancreatic lipase-related protein 2 (P17892; physiological direction left-to-right; by similarity)
- Myocastor coypus (Coypu) (Mus coypus): PNLIPRP2, Pancreatic lipase-related protein 2 (Q64424; physiological direction left-to-right; by similarity)
- Rattus norvegicus (Rat): Pnliprp2, Pancreatic lipase-related protein 2 (P54318; physiological direction left-to-right; by similarity)
- Sus scrofa (Pig): PNLIPRP2, Pancreatic lipase-related protein 2 (D7EZN2; physiological direction left-to-right; by similarity)

Literature: PMID:20083229

These participants make up RHEA:48708: long chain 1,2-diacyl-3-O-[alpha-D-galactosyl-(1->6)-beta-D-galactosyl]-sn-glycerol + H2O = long chain acyl-3-O-[alpha-D-galactosyl-(1->6)-beta-D-galactosyl]-sn-glycerol + a fatty acid + H(+)
Specific form of: a 1,2-diacyl-3-O-[alpha-D-galactosyl-(1->6)-beta-D-galactosyl]-sn-glycerol + H2O = acyl-3-O-[alpha-D-galactosyl-(1->6)-beta-D-galactosyl]-sn-glycerol + a fatty acid + H(+) (RHEA:48372)
